Causal activity model. Organism: Homo sapiens.

1. keratan sulfotransferase activity, enabled by CHST1 [direct assay: PMID 9405439]
   part of: keratan sulfate proteoglycan biosynthetic process [PMID 9405439]

Gene products: CHST1

Model: CHST1 (HGNC:1969)